Pathway figure: Working model for how MSC-Exo activation of the Erk1/2 signalling pathway inhibits neointimal hyperplasia via promoting re-endothelialization after vascular injury
Paper: Exosomes derived from mesenchymal stem cells inhibit neointimal hyperplasia by activating the Erk1/2 signalling pathway in rats. Zhihui Liu, et al. Stem Cell Res Ther. 2020;11:220. PMC7278178, F6
Text mining of the figure suggests these Homo sapiens genes: MAPK3, MAPK1, MSC

Caption: A working model for how MSC-Exo activation of the Erk1/2 signalling pathway inhibits neointimal hyperplasia via promoting re-endothelialization after vascular injury
